MNXR189525: reaction in the MetaNetX namespace

Reaction: Cyclic 2,3-bisphospho-D-glycerate + H2O = (2R)-2,3-bisphosphoglycerate
Not balanced or not checked.
Compounds:
- Cyclic 2,3-bisphospho-D-glycerate (MNXM1103517; biggM:cdpg)
- H2O (WATER; mnx:WATER), H2O, charge 0, SMILES [H]O[H]
- (2R)-2,3-bisphosphoglycerate (MNXM892; chebi:58248), C3H3O10P2, charge -5, SMILES O=C([O-])[C@@H](COP(=O)([O-])[O-])OP(=O)([O-])[O-]

The same reaction in each source database:
- BiGG CDPGH: 2 H+ + 2 3 Disphospho D glycerate C3H3O10P2 = H2O H2O + Cyclic 2,3-bisphospho-D-glycerate
